# Ubiquitin-conjugating enzyme E2 T (gene UBE2T, UniProt Q32LD2, BMDBP00983)

Organism: Bos taurus
Type: enzyme
EC: 2.3.2.23
General function: Involved in ATP binding
Specific function: Accepts ubiquitin from the E1 complex and catalyzes its covalent attachment to other proteins. Catalyzes monoubiquitination. Involved in mitomycin-C (MMC)-induced DNA repair: acts as a specific E2 ubiquitin-conjugating enzyme for the Fanconi anemia complex by associating with E3 ubiquitin-protein ligase FANCL and catalyzing monoubiquitination of FANCD2, a key step in the DNA damage pathway. Also mediates monoubiquitination of FANCL and FANCI. May contribute to ubiquitination and degradation of BRCA1. In vitro able to promote polyubiquitination using all 7 ubiquitin Lys residues, but may prefer 'Lys-11'-, 'Lys-27'-, 'Lys-48'- and 'Lys-63'-linked polyubiquitination.

## Associated metabolites
L-Lysine

## Pathways
Protein modification; Protein ubiquitination